Aluminum
Rattus, Comparative Toxicogenomics Database, MeSH D000535

Interactions in context:
- [Lead co-treated with Aluminum co-treated with Mercury co-treated with Manganese] results in increased expression of HMOX1 protein (PMID 36220500)
- Selenium inhibits the reaction [[Lead co-treated with Aluminum co-treated with Mercury co-treated with Manganese] results in increased expression of HMOX1 protein] (PMID 36220500)
- [Zinc co-treated with Selenium] inhibits the reaction [[Lead co-treated with Aluminum co-treated with Mercury co-treated with Manganese] results in increased expression of HMOX1 protein] (PMID 36220500)
- Zinc inhibits the reaction [[Lead co-treated with Aluminum co-treated with Mercury co-treated with Manganese] results in increased expression of HMOX1 protein] (PMID 36220500)
- [Lead co-treated with Aluminum co-treated with Mercury co-treated with Manganese] results in increased expression of IL6 protein (PMID 36220500)
- Selenium inhibits the reaction [[Lead co-treated with Aluminum co-treated with Mercury co-treated with Manganese] results in increased expression of IL6 protein] (PMID 36220500)
- [Zinc co-treated with Selenium] inhibits the reaction [[Lead co-treated with Aluminum co-treated with Mercury co-treated with Manganese] results in increased expression of IL6 protein] (PMID 36220500)
- Zinc inhibits the reaction [[Lead co-treated with Aluminum co-treated with Mercury co-treated with Manganese] results in increased expression of IL6 protein] (PMID 36220500)
- [Lead co-treated with Aluminum co-treated with Mercury co-treated with Manganese] results in increased expression of NFE2L2 protein (PMID 36220500)
- Selenium inhibits the reaction [[Lead co-treated with Aluminum co-treated with Mercury co-treated with Manganese] results in increased expression of NFE2L2 protein] (PMID 36220500)
- [Zinc co-treated with Selenium] inhibits the reaction [[Lead co-treated with Aluminum co-treated with Mercury co-treated with Manganese] results in increased expression of NFE2L2 protein] (PMID 36220500)
- Zinc inhibits the reaction [[Lead co-treated with Aluminum co-treated with Mercury co-treated with Manganese] results in increased expression of NFE2L2 protein] (PMID 36220500)
- [Lead co-treated with Aluminum co-treated with Mercury co-treated with Manganese] results in increased expression of RELA protein (PMID 36220500)
- Selenium inhibits the reaction [[Lead co-treated with Aluminum co-treated with Mercury co-treated with Manganese] results in increased expression of RELA protein] (PMID 36220500)
- [Zinc co-treated with Selenium] inhibits the reaction [[Lead co-treated with Aluminum co-treated with Mercury co-treated with Manganese] results in increased expression of RELA protein] (PMID 36220500)
- Zinc inhibits the reaction [[Lead co-treated with Aluminum co-treated with Mercury co-treated with Manganese] results in increased expression of RELA protein] (PMID 36220500)
- [Lead co-treated with Aluminum co-treated with Mercury co-treated with Manganese] results in decreased expression of and results in decreased activity of SOD1 protein (PMID 36220500)
- [Selenium co-treated with Zinc] inhibits the reaction [[Lead co-treated with Aluminum co-treated with Mercury co-treated with Manganese] results in decreased expression of and results in decreased activity of SOD1 protein] (PMID 36220500)
- Selenium inhibits the reaction [[Lead co-treated with Aluminum co-treated with Mercury co-treated with Manganese] results in decreased expression of and results in decreased activity of SOD1 protein] (PMID 36220500)
- Zinc inhibits the reaction [[Lead co-treated with Aluminum co-treated with Mercury co-treated with Manganese] results in decreased expression of and results in decreased activity of SOD1 protein] (PMID 36220500)
- [Lead co-treated with Aluminum co-treated with Mercury co-treated with Manganese] results in increased expression of TNF protein (PMID 36220500)
- Selenium inhibits the reaction [[Lead co-treated with Aluminum co-treated with Mercury co-treated with Manganese] results in increased expression of TNF protein] (PMID 36220500)
- [Zinc co-treated with Selenium] inhibits the reaction [[Lead co-treated with Aluminum co-treated with Mercury co-treated with Manganese] results in increased expression of TNF protein] (PMID 36220500)
- Zinc inhibits the reaction [[Lead co-treated with Aluminum co-treated with Mercury co-treated with Manganese] results in increased expression of TNF protein] (PMID 36220500)

Effects on cell and tissue processes:
- [Lead co-treated with Aluminum co-treated with Mercury co-treated with Manganese] results in increased positive regulation of lymphocyte migration, in Liver (PMID 36220500)
- Selenium inhibits the reaction [[Lead co-treated with Aluminum co-treated with Mercury co-treated with Manganese] results in increased positive regulation of lymphocyte migration], in Liver (PMID 36220500)
- [Zinc co-treated with Selenium] inhibits the reaction [[Lead co-treated with Aluminum co-treated with Mercury co-treated with Manganese] results in increased positive regulation of lymphocyte migration], in Liver (PMID 36220500)
- Zinc inhibits the reaction [[Lead co-treated with Aluminum co-treated with Mercury co-treated with Manganese] results in increased positive regulation of lymphocyte migration], in Liver (PMID 36220500)
